Pathway figure: The MHC-I antigen processing and presentation pathway
Paper: The unfolded protein response in hereditary haemochromatosis. SF De Almeida, et al. J Cell Mol Med. 2008 Apr;12(2):421-434. PMC3822533, F2
Candidate Homo sapiens genes, from OCR of the figure and alias matching: TRBV20OR9-2, TRA, TRB, TRD, TRG, CD8A, CD8B, B2M, CALCR, CALR, SLC6A8, PSMA1, PSMA2, PSMA3, PSMA4, PSMA5, PSMA6, PSMA7, PSMA8, PSMB1, PSMB10, PSMB2, PSMB3, PSMB4, PSMB5, PSMB6, PSMB7, PSMB8, PSMB9, PSMC1, PSMC2, PSMC3, PSMC4, PSMC5, PSMC6, PSMD1, PSMD10, PSMD11, PSMD12, PSMD13, PSMD14, PSMD2, PSMD3, PSMD4, PSMD5, PSMD6, PSMD7, PSMD8, PSMD9, PSME1, PSME2, PSME3, PSMF1, SEM1, USP5

Caption: The MHC-I antigen processing and presentation pathway. In the ER lumen, newly synthesized MHC-I heavy chains (HC) assemble with β2m. The interaction with the peptide loading complex (calreticulin, Erp57, tapasin and TAP) promotes peptide loading onto MHC-I molecules. The peptides are derived from endogenous antigens (including viral-derived proteins, represented in red), which are degraded by the proteasome into short peptides and transported into the ER lumen by TAP. The peptide loaded MHC-I complexes proceed to the cell surface via the standard secretory pathway, for presentation to CD8+ T lymphocytes. CNX, calnexin; Crt, calreticulin; TPN, tapasin; DRiPs, defective ribosomal products; TCR, T-cell receptor.
